# Benign prostatic hyperplasia
Organism: Homo sapiens
Source: UniProt tissue, tissue

Members (3):
1. INHBC, MSMP, TRPV6